RHEA:80507: (S)-azetidine-2-carboxylate + acetyl-CoA = (2S)-N-acetylazetidine-2-carboxylate + CoA + H(+)

Left side:
- (S)-azetidine-2-carboxylate [(S)-azetidine-2-carboxylate zwitterion]: CHEBI:231534; formula C4H7NO2, charge 0; SMILES O=C([O-])[C@@H]1CC[NH2+]1
- acetyl-CoA [acetyl-CoA(4−)]: CHEBI:57288; formula C23H34N7O17P3S, charge -4; SMILES CC(=O)SCCNC(=O)CCNC(=O)[C@H](O)C(C)(C)COP(=O)([O-])OP(=O)([O-])OC[C@H]1O[C@@H](n2cnc3c(N)ncnc32)[C@H](O)[C@@H]1OP(=O)([O-])[O-]
Right side:
- (2S)-N-acetylazetidine-2-carboxylate: CHEBI:231539; formula C6H8NO3, charge -1; SMILES CC(=O)N1CC[C@H]1C(=O)[O-]
- CoA [coenzyme A(4−)]: CHEBI:57287; formula C21H32N7O16P3S, charge -4; SMILES CC(C)(COP(=O)([O-])OP(=O)([O-])OC[C@H]1O[C@@H](n2cnc3c(N)ncnc32)[C@H](O)[C@@H]1OP(=O)([O-])[O-])[C@@H](O)C(=O)NCCC(=O)NCCS
- H(+) [hydron]: CHEBI:15378; formula H, charge 1; SMILES [H+]
Reaction SMILES (left to right): [H][C@@]1(C(=O)[O-])CC[NH2+]1.CC(=O)SCCNC(=O)CCNC(=O)[C@H](O)C(C)(C)COP(=O)([O-])OP(=O)([O-])OC[C@H]1O[C@@H](N2C=NC3=C2N=CN=C3N)[C@H](O)[C@@H]1OP(=O)([O-])[O-]>>[H][C@@]1(C(=O)[O-])CCN1C(C)=O.CC(C)(COP(=O)([O-])OP(=O)([O-])OC[C@H]1O[C@@H](N2C=NC3=C2N=CN=C3N)[C@H](O)[C@@H]1OP(=O)([O-])[O-])[C@@H](O)C(=O)NCCC(=O)NCCS.[H+]
Status: approved, chemically balanced.
Cross-references: MetaCyc RXN-19375

Literature: PMID:11555637, PMID:12761200, PMID:23818613
